ModelSEED model template for Gram-negative bacteria, version 7. Each reaction is followed by the functional roles that bring it into a model.

NAD + CoA + Acetaldehyde <=> NADH + Acetyl-CoA + H+ (rxn00171; conditional)
  requires: Acetaldehyde dehydrogenase (acetylating) (EC 1.2.1.10) OR Acetaldehyde dehydrogenase (EC 1.2.1.10) OR Alcohol dehydrogenase (EC 1.1.1.1)
Acetyl-CoA + L-Phenylalanine => CoA + H+ + N-Acetyl-L-phenylalanine (rxn00492; conditional)
H2O + ATP + L-Phenylalanine => PPi + AMP + 2 H+ + D-Phenylalanine (rxn00485; conditional)
2-Oxoglutarate + D-Phenylalanine <=> Phenylpyruvate + D-Glutamate (rxn01156; conditional)
O2 + Phenylpyruvate => CO2 + 2-Hydroxyphenylacetate (rxn00999; conditional)
  requires: 4-hydroxyphenylpyruvate dioxygenase (EC 1.13.11.27)
O2 + L-Phenylalanine => H2O + CO2 + 2-Phenylacetamide (rxn00489; conditional)
L-Phenylalanine <=> NH3 + (E)-Cinnamate (rxn00495; conditional)
NADH + Acetate + 2 H+ + Benzoate <=> 2 H2O + NAD + (E)-Cinnamate (rxn01039; gapfilling)
H2O + Hippurate <=> Glycine + Benzoate (rxn01037; conditional)
L-Phenylalanine + H+ => CO2 + Phenethylamine (rxn00497; conditional)
  requires: Aromatic-L-amino-acid decarboxylase (EC 4.1.1.28)
H2O + O2 + Phenethylamine => NH3 + H2O2 + alpha-Tolualdehyde (rxn01903; conditional)
H2O + NAD + alpha-Tolualdehyde <=> NADH + H+ + PACT (rxn01840; conditional)
  requires: Phenylacetaldehyde dehydrogenase (EC 1.2.1.39)
ATP + CoA + PACT => PPi + AMP + 2 H+ + Phenylacetyl-CoA (rxn01842; conditional)
  requires: Phenylacetate-coenzyme A ligase (EC 6.2.1.30) PaaF OR Phenylacetate-coenzyme A ligase (EC 6.2.1.30)
L-Glutamine + Phenylacetyl-CoA => CoA + H+ + alpha-N-Phenylacetyl-L-glutamine (rxn01878; conditional)
Pyruvate + Acetaldehyde <=> 4-Hydroxy-2-oxovalerate (rxn00540; conditional)
  requires: 4-hydroxy-2-oxovalerate aldolase (EC 4.1.3.-) OR 4-hydroxy-2-oxovalerate aldolase (EC 4.1.3.39)
H2O + Oxopent-4-enoate => 4-Hydroxy-2-oxovalerate (rxn01893; conditional)
  requires: 2-keto-4-pentenoate hydratase (EC 4.2.1.-) OR 2-keto-4-pentenoate hydratase (EC 4.2.1.80)
NAD + PLCT <=> NADH + H+ + Phenylpyruvate (rxn00997; conditional)
H+ + Phenylpyruvate => CO2 + alpha-Tolualdehyde (rxn01003; conditional)
H2O + NADP + alpha-Tolualdehyde <=> NADPH + H+ + PACT (rxn01841; conditional)
H2O + H+ + 2-Phenylacetamide <=> NH3 + PACT (rxn01843; conditional)
  requires: Aliphatic amidase amiE (EC 3.5.1.4)
NADP + PLCT <=> NADPH + H+ + Phenylpyruvate (rxn00998; conditional)
Phenylpyruvate <=> enol-Phenylpyruvate (rxn01004; conditional)
S-Adenosyl-L-methionine + Caffeoyl-CoA <=> S-Adenosyl-homocysteine + H+ + Feruloyl-CoA (rxn01426; conditional)
H2O + H+ + Feruloyl-CoA <=> 4-Hydroxy-3-methoxyphenyl-beta-hydroxypropionyl-CoA (rxn04024; conditional)
  requires: trans-feruloyl-CoA hydratase (EC 4.2.1.101)
4-Hydroxy-3-methoxyphenyl-beta-hydroxypropionyl-CoA <=> Acetyl-CoA + H+ + Vanillin (rxn04025; conditional)
  requires: trans-feruloyl-CoA hydratase (EC 4.2.1.101)
Acetyl-CoA + 5 H+ + Succinyl-CoA => CoA + 3-Oxoadipyl-CoA (rxn00598; conditional)
  requires: diaminobutyrate acetyltransferase (EC 2.3.1.178) AND 3-oxoadipyl-CoA thiolase (EC 2.3.1.174)
NAD + 4 H+ + (3S)-3-Hydroxyadipyl-CoA <=> NADH + 3-Oxoadipyl-CoA (rxn04750; conditional)
  requires: Enoyl-CoA hydratase [isoleucine degradation] (EC 4.2.1.17) AND 3-hydroxyacyl-CoA dehydrogenase (EC 1.1.1.35)
NAD + 2-phenylethanol <=> NADH + H+ + alpha-Tolualdehyde (rxn01902; conditional)
NADH + O2 + H+ + Dihydro-3-coumaric acid => H2O + NAD + 2,3-Dihydroxyphenylpropanoate (rxn04601; conditional)
  requires: 3-(3-hydroxy-phenyl)propionate hydroxylase (EC 1.14.13.-) OR 3-(3-hydroxyphenyl)propanoate hydroxylase (EC 1.14.13.127)
O2 + 2,3-Dihydroxyphenylpropanoate => H+ + 2-Hydroxy-6-oxonona-2,4-diene-1,9-dioate (rxn03038; conditional)
  requires: 3-carboxyethylcatechol 2,3-dioxygenase (EC 1.13.11.16)
H2O + 2-Hydroxy-6-oxonona-2,4-diene-1,9-dioate => Succinate + H+ + Oxopent-4-enoate (rxn01895; conditional)
  requires: 2-hydroxy-6-ketonona-2,4-dienedioic acid hydrolase (EC 3.7.1.-) OR 2-hydroxy-6-oxonona-2,4-dienedioate hydrolase (EC 3.7.1.14) OR 2-hydroxy-6-oxo-6-phenylhexa-2,4-dienoate hydrolase (EC 3.7.1.-)
NADH + O2 + H+ + 3-Coumaric acid => H2O + NAD + 2,3-dihydroxicinnamic acid (rxn04602; conditional)
  requires: 3-(3-hydroxy-phenyl)propionate hydroxylase (EC 1.14.13.-) OR 3-(3-hydroxyphenyl)propanoate hydroxylase (EC 1.14.13.127) OR putative oxygenase
O2 + 2,3-dihydroxicinnamic acid => H+ + 2-Hydroxy-6-ketononatrienedioate (rxn04603; conditional)
  requires: 3-carboxyethylcatechol 2,3-dioxygenase (EC 1.13.11.16)
H2O + 2-Hydroxy-6-ketononatrienedioate => H+ + Fumarate + Oxopent-4-enoate (rxn04604; conditional)
  requires: 2-hydroxy-6-ketonona-2,4-dienedioic acid hydrolase (EC 3.7.1.-) OR 2-hydroxy-6-oxonona-2,4-dienedioate hydrolase (EC 3.7.1.14) OR 2-hydroxy-6-oxo-6-phenylhexa-2,4-dienoate hydrolase (EC 3.7.1.-)
S-Adenosyl-L-methionine + Cathine <=> S-Adenosyl-homocysteine + H+ + (+)-Pseudoephedrine (rxn12110; conditional)
S-Adenosyl-L-methionine + Norephedrine <=> S-Adenosyl-homocysteine + H+ + Ephedrine (rxn12112; conditional)
NAD + Ephedrine <=> NADH + 2 H+ + (R)-2-Methylimino-1-phenylpropan-1-ol (rxn02580; conditional)
CoA + 3-Oxo-5,6-dehydrosuberyl-CoA + H+ <=> Acetyl-CoA + 5-Carboxy-2-pentenoyl-CoA (rxn16680; conditional)
  requires: 1,2-epoxyphenylacetyl-CoA isomerase (EC 5.3.3.18) OR 3-oxo-5,6-dehydrosuberyl-CoA thiolase (EC 2.3.1.223)
Acetyl-CoA + D-Phenylalanine => CoA + H+ + N-Acetyl-D-phenylalanine (rxn02754; conditional)
NADH + Acetate + 2 H+ + 4-Hydroxybenzoate <=> 2 H2O + NAD + 4-Coumarate (rxn00970; gapfilling)
ATP + CoA + 4-Coumarate => PPi + AMP + H+ + 4-Coumaroyl-CoA (rxn01182; conditional)
NADH + H+ + (E)-Cinnamate <=> NAD + Phenylpropanoate (rxn01610; conditional)
NADH + O2 + H+ + Phenylpropanoate => NAD + cis-3-(3-carboxyethyl)-3,5-cyclohexadiene-1,2-diol (rxn04597; conditional)
  requires: 3-phenylpropionate dioxygenase, alpha subunit (EC 1.14.12.19) AND 3-phenylpropionate dioxygenase ferredoxin subunit AND 3-phenylpropionate dioxygenase ferredoxin--NAD(+) reductase component (EC 1.18.1.3) AND 3-phenylpropionate dioxygenase, beta subunit (EC 1.14.12.19)
NAD + cis-3-(3-carboxyethyl)-3,5-cyclohexadiene-1,2-diol <=> NADH + H+ + 2,3-Dihydroxyphenylpropanoate (rxn04599; conditional)
  requires: 2,3-dihydroxy-2,3-dihydro-phenylpropionate dehydrogenase (EC 1.3.1.-) OR 2,3-dihydroxy-2,3-dihydro-phenylpropionate dehydrogenase (EC 1.3.1.87)
NADPH + O2 + H+ + (E)-Cinnamate => H2O + NADP + 4-Coumarate (rxn01611; conditional)
NADPH + O2 + H+ + (E)-Cinnamate => H2O + NADP + trans-2-Hydroxycinnamate (rxn01612; conditional)
NAD + Melilotate <=> NADH + H+ + trans-2-Hydroxycinnamate (rxn02633; conditional)
NADH + O2 + H+ + Melilotate => H2O + NAD + 2,3-Dihydroxyphenylpropanoate (rxn02416; conditional)
  requires: melilotate 3-monooxygenase (EC 1.14.13.4)
NAD + CoA + Benzoylformate <=> NADH + CO2 + Benzoyl-CoA (rxn01772; conditional)
Glycine + Benzoyl-CoA => CoA + H+ + Hippurate (rxn01773; conditional)
NADH + O2 + PACT => H2O + NAD + 2-Hydroxyphenylacetate (rxn03783; conditional)
Glycine + Phenylacetyl-CoA => CoA + H+ + Phenylacetylglycine (rxn04073; conditional)
NADH + O2 + H+ + (E)-Cinnamate => NAD + cis-3-(3-Carboxyethenyl)-3,5-cyclohexadiene-1,2-diol (rxn04598; conditional)
  requires: 3-phenylpropionate dioxygenase ferredoxin subunit AND 3-phenylpropionate dioxygenase, beta subunit (EC 1.14.12.19) AND 3-phenylpropionate dioxygenase, alpha subunit (EC 1.14.12.19)
NAD + cis-3-(3-Carboxyethenyl)-3,5-cyclohexadiene-1,2-diol <=> NADH + H+ + 2,3-dihydroxicinnamic acid (rxn04600; conditional)
  requires: 2,3-dihydroxy-2,3-dihydro-phenylpropionate dehydrogenase (EC 1.3.1.-) OR 2,3-dihydroxy-2,3-dihydro-phenylpropionate dehydrogenase (EC 1.3.1.87)
H2O + 5-Carboxy-2-pentenoyl-CoA <=> H+ + (3S)-3-Hydroxyadipyl-CoA (rxn04751; conditional)
  requires: 2,3-dehydroadipyl-CoA hydratase (EC 4.2.1.17)
H2O + H+ + 2 Chinone + Phenylacetyl-CoA <=> 2 Quinol + Phenylglyoxylyl-CoA (rxn04999; conditional)
H2O + Phenylglyoxylyl-CoA => CoA + 2 H+ + Benzoylformate (rxn05047; conditional)
NADPH + O2 + H+ + Phenylacetyl-CoA => H2O + NADP + 2-(1,2-Epoxy-1,2-dihydrophenyl)acetyl-CoA (rxn16679; conditional)
  requires: 1,2-phenylacetyl-CoA epoxidase, subunit B (EC 1.14.13.149) AND 1,2-phenylacetyl-CoA epoxidase, subunit D (EC 1.14.13.149) AND 1,2-phenylacetyl-CoA epoxidase, subunit E (EC 1.14.13.149) AND 1,2-phenylacetyl-CoA epoxidase, subunit C (EC 1.14.13.149) AND 1,2-phenylacetyl-CoA epoxidase, subunit A (EC 1.14.13.149)

The pathway above is Phenylalanine metabolism.